# Fatty acyl-[ACP]s

SwissLipids class SLM:000508866.
Parent class: Fatty acyls and derivatives
Lipid structures in the class: 19